Type: synthetic organic

Targets:
carbonic anhydrase 1 [CA1] (inhibitor, inhibition; pKi 6.1; human; PMID 31287314)
carbonic anhydrase 12 [CA12] (inhibitor, inhibition; pKi 5.0; human; PMID 31287314)
carbonic anhydrase 2 [CA2] (inhibitor, inhibition; pKi 6.7; human; PMID 31287314)
carbonic anhydrase 4 [CA4] (inhibitor, inhibition; pKi 6.0; human; PMID 31287314)
carbonic anhydrase 9 [CA9] (inhibitor, inhibition; pKi 5.0; human; PMID 31287314)

Ligand: compound 5b  [PMID: 31287314]